UBE4A (Homo sapiens): relations recorded in Comparative Toxicogenomics Database

UBE4A is affected by 2,4,6-tribromophenol [PMID 31675489]; 4,4'-sulfonyldiphenol [PMID 34186270]; Lactic Acid [PMID 30851411]; Resveratrol [PMID 18089832]; acetylsalicylic acid [PMID 15928584]; aflatoxin B1 [PMID 27153756]; benzo[a]pyrene [PMID 27901495]; bisphenol A [PMID 34186270]; fonofos [PMID 22847954]; hydrogen peroxide [PMID 21179406]; ivermectin [PMID 32959892]; parathion [PMID 22847954]; sunitinib [PMID 31533062]; terbufos [PMID 22847954]; valproic acid [PMID 25979313, 29154799].